Cephalosporin C biosynthesis: steps and enzymes across species

Class: Antibiotic biosynthesis. Curated in 4 organisms.

Members:
- Isopenicillin N epimerase (EC 5.1.1.17), 2 proteins: isopenicillin N = penicillin N
- Deacetoxycephalosporin C synthase (EC 1.14.20.1), 2 proteins: penicillin N + 2-oxoglutarate + O2 = deacetoxycephalosporin C + succinate + CO2 + H2O
- Deacetoxycephalosporin C hydroxylase (EC 1.14.11.26), 2 proteins: deacetoxycephalosporin C + 2-oxoglutarate + O2 = deacetylcephalosporin C + succinate + CO2
- Acyl-CoA ligase (EC 6.2.1.-, 6.2.1.14, 6.2.1.2), 1 protein: a medium-chain fatty acid + ATP + CoA = a medium-chain fatty acyl-CoA + AMP + diphosphate; (E)-cinnamate + ATP + CoA = (E)-cinnamoyl-CoA + AMP + diphosphate; decanoate + ATP + CoA = decanoyl-CoA + AMP + diphosphate; heptanedioate + ATP + CoA = 6-carboxyhexanoyl-CoA + AMP + diphosphate
- Cephalosporin biosynthesis expandase/hydroxylase (EC 1.14.20.1, 1.14.11.26), 1 protein: penicillin N + 2-oxoglutarate + O2 = deacetoxycephalosporin C + succinate + CO2 + H2O; deacetoxycephalosporin C + 2-oxoglutarate + O2 = deacetylcephalosporin C + succinate + CO2
- Acetyl-CoA--deacetylcephalosporin C acetyltransferase (EC 2.3.1.175), 1 protein: deacetylcephalosporin C + acetyl-CoA = cephalosporin C + CoA
- Isopenicillin N epimerase component 1 (EC 5.1.1.17, 6.2.1.-), 1 protein: isopenicillin N = penicillin N
- Isopenicillin N epimerase component 2 (EC 5.1.1.17, 5.1.99.-), 1 protein: isopenicillin N = penicillin N
